Reaction: Trimmer of D mannuronate [side 1] = Trimmer of D mannuronate [side 2]
Mass and charge balanced. Transport between compartments.

The same reaction in each source database:
- BiGG: Trimmer of D mannuronate [extracellular] = Trimmer of D mannuronate [periplasm]
- BiGG: Trimmer of D mannuronate [model boundary] = Trimmer of D mannuronate [extracellular]

Names: Alginate secretion AlgE dependent; Trimmer of D mannuronate exchange

Source identifiers: BiGG ALGSex13, BiGG EX_tmanur_e
MetaNetX MNXR154577
